Increase, Telomere attrition
Key event 2439, AOP-Wiki

Level of organisation: Molecular
Upstream events: Increase, Cell cycle arrest

Part of:
- Binding and activation of AhR lead to cardiovascular aging (AOP 645, as key event)